compound 3b [PMID: 24946214]
Type: synthetic organic

Targets:
proteasome 20S subunit beta 1 [PSMB1] (inhibitor, inhibition; pKi 6.6; human; PMID 24946214)
proteasome 20S subunit beta 5 (inhibitor, inhibition; pKi 8.3; bovine; PMID 24946214)